Organism: Lactobacillus brevis ATCC 367
Source: RegPrecise 3
Regulator type: RNA regulatory element
Size: 1 genes in 1 operons
Method: comparative genomics reconstruction; positions are relative to the first gene's start codon

Regulated operons:
Operon atcL
  Element: CTACAGCAACATAAG... at -181 (score 58.9)
  atcL (LVIS_0947): Calcium-transporting ATPase (EC 3.6.3.8)

Regulon: yybP-ykoY regulon
Regulator family: RF00080
Regulog: yybP-ykoY - Lactobacillaceae
